Reaction: NADH + Carboxylic acid = an aldehyde + NAD(+) + H2O
Not balanced or not checked.
Compounds:
- NADH (MNXM10; chebi:57945), C21H27N7O14P2, charge -2, SMILES NC(=O)C1=CN([C@@H]2O[C@H](COP(=O)([O-])OP(=O)([O-])OC[C@H]3O[C@@H](N4C=NC5=C4N=CN=C5N)[C@H](O)[C@@H]3O)[C@@H](O)[C@H]2O)C=CC1
- Carboxylic acid (MNXM739620; seedM:cpd00049), CHO2*, charge 0, SMILES [*]C(=O)O[H]
- an aldehyde (MNXM277; chebi:17478), CHO*, charge 0, SMILES [*]C=O
- NAD(+) (MNXM8; chebi:57540), C21H26N7O14P2, charge -1, SMILES NC(=O)C1=CC=C[N+]([C@@H]2O[C@H](COP(=O)([O-])OP(=O)([O-])OC[C@H]3O[C@@H](N4C=NC5=C4N=CN=C5N)[C@H](O)[C@@H]3O)[C@@H](O)[C@H]2O)=C1
- H2O (WATER; mnx:WATER), H2O, charge 0, SMILES [H]O[H]

The same reaction in each source database:
- ModelSEED: H2O + NAD + RCHO = NADH + Carboxylic acid + 2 H+

Names: Aldehyde:NAD+ oxidoreductase; R00538; aldehyde dehydrogenase (NAD(+)); aldehyde dehydrogenase [NAD(P)(+)]
EC numbers: 1.2.1.3 (aldehyde dehydrogenase (NAD(+))); 1.2.1.5 (aldehyde dehydrogenase [NAD(P)(+)])
Source identifiers: ModelSEED rxn05853
MetaNetX MNXR146947
